# beta-glucosidase
KEGG ortholog K01188
EC: 3.2.1.21

Reactions catalysed
  Cellobiose + H2O <=> 2 beta-D-Glucose (R00026)
  Cellobiose + H2O <=> 2 D-Glucose (R00306)
  Prunasin + H2O <=> Mandelonitrile + D-Glucose (R02558)
  Cellodextrin + (n-2) H2O <=> (n-2) D-Glucose + Cellobiose (R02887)
  Prunasin + D-Glucose <=> Amygdalin + H2O (R02985)
  beta-D-Glucoside + H2O <=> D-Glucose + ROH (R03527)
  Cyanoglycoside + H2O <=> Cyanohydrin + D-Glucose (R04949)
  cis-beta-D-Glucosyl-2-hydroxycinnamate + H2O <=> cis-2-Hydroxycinnamate + D-Glucose (R04998)
  Dhurrin + H2O <=> (S)-4-Hydroxymandelonitrile + beta-D-Glucose (R10035)
  Lotaustralin + H2O <=> (2R)-2-Hydroxy-2-methylbutanenitrile + beta-D-Glucose (R10039)
  Linamarin + H2O <=> Acetone cyanohydrin + beta-D-Glucose (R10040)

Pathways
  Cyanoamino acid metabolism (map00460)
  Starch and sucrose metabolism (map00500)
  Biosynthesis of various plant secondary metabolites (map00999)
  Metabolic pathways (map01100)
  Biosynthesis of secondary metabolites (map01110)

Functional classification
  Enzymes > 3. Hydrolases > 3.2  Glycosylases > 3.2.1  Glycosidases, i.e. enzymes that hydrolyse O- and S-glycosyl compounds > 3.2.1.21  beta-glucosidase

Genes in model organisms
  Arabidopsis thaliana (thale cress): BGLU11, BGLU40, BGLU1, BGLU4, BGLU5, BGLU6, BGLU21, BGLU22, ATA27, BGLU14, BGLU33, BGLU15, BGLU28, BGLU29, BGLU17, PEN2, BGLU25, PYK10, BGLU19, AT3G47050, BGLU27, BGLU16, DIN2, BGLU7, BGLU8, BGLU3, BGLU9, BGLU10, BGLU2, BGLU31, BGLU32, BGLU24, BGLU42, BGLU12, BGLU13, BGLU41
  Oryza sativa japonica (Japanese rice): BGLU4, BGLU5, BGLU3, BGLU6, BGLU10, BGLU12, BGLU13, BGLU19, BGLU21, BGLU22, BGLU24, BGLU25, BGLU27, BGLU28, 4347440, BGLU30, BGLU31, BGLU32, BGLU33, BGLU34, BGLU2, 9268348, BGLU9, BGLU20

Cross-references
  GO: 0008422
  CAZy: GH1

References
  Opassiri R et al. Analysis of rice glycosyl hydrolase family 1 and expression of Os4bglu12 beta-glucosidase. BMC Plant Biol 6:33 (2006) doi:10.1186/1471-2229-6-33
